Curated chemical-gene interactions, Comparative Toxicogenomics Database (part 72 of 72)
Organism: Homo sapiens

- [[the compound co-treated with 2-tert-butylhydroquinone] affects reactive oxygen species metabolic process] which results in increased abundance of Superoxides, in Cornea, Epithelial Cells, Cell Line, Mitochondria (PMID 36786954)
- [the compound co-treated with 3-(4-methylphenylsulfonyl)-2-propenenitrile] affects reactive oxygen species metabolic process, in Cornea, Epithelial Cells, Cell Line (PMID 36786954)
- [the compound co-treated with 3-(4-methylphenylsulfonyl)-2-propenenitrile] affects reactive oxygen species metabolic process, in Cornea, Epithelial Cells, Cell Line, Mitochondria (PMID 36786954)
- [[the compound co-treated with 3-(4-methylphenylsulfonyl)-2-propenenitrile] affects reactive oxygen species metabolic process] which results in increased abundance of Reactive Oxygen Species, in Cornea, Epithelial Cells, Cell Line (PMID 36786954)
- [[the compound co-treated with 3-(4-methylphenylsulfonyl)-2-propenenitrile] affects reactive oxygen species metabolic process] which results in increased abundance of Superoxides, in Cornea, Epithelial Cells, Cell Line, Mitochondria (PMID 36786954)
- the compound inhibits the reaction [[2-tert-butylhydroquinone affects reactive oxygen species metabolic process] which results in decreased abundance of Reactive Oxygen Species], in Cornea, Epithelial Cells, Cell Line (PMID 36786954)
- the compound inhibits the reaction [[Acetylcysteine affects reactive oxygen species metabolic process] which results in decreased abundance of Reactive Oxygen Species], in Cornea, Epithelial Cells, Cell Line (PMID 36786954)
- the compound results in increased reactive oxygen species metabolic process, in Caco-2 Cells (PMID 21384498)
- the compound results in increased reactive oxygen species metabolic process, in Ear, Middle, Epithelial Cells, Cells, Cultured (PMID 24224404)
- the compound results in increased reactive oxygen species metabolic process, in Monocytes, Cell Line, Tumor (PMID 21842833)
- the compound results in increased reactive oxygen species metabolic process, in Lung, Pulmonary Alveoli, Epithelial Cells, Cell Line (PMID 21842833)
- the compound results in increased reactive oxygen species metabolic process, in Human Umbilical Vein Endothelial Cells (PMID 21842833)
- the compound results in increased reactive oxygen species metabolic process, in Bronchi, Pulmonary Alveoli, Epithelial Cells, Cells, Cultured (PMID 18049884)
- the compound results in increased reactive oxygen species metabolic process, in Pulmonary Alveoli, Epithelial Cells, Cell Line (PMID 17449795)
- the compound results in increased reactive oxygen species metabolic process, in Lung, Epithelial Cells, Cell Line, Tumor (PMID 16076765, 16298680)
- the compound results in increased reactive oxygen species metabolic process, in Bronchi, Epithelial Cells, Cell Line (PMID 12730081)
- the compound results in increased reactive oxygen species metabolic process, in Nasal Cavity, Cells, Cultured (PMID 12730081)
- the compound results in increased reactive oxygen species metabolic process, in Epidermis, Fibroblasts, Cells, Cultured (PMID 24927667)
- the compound results in increased reactive oxygen species metabolic process, in HaCaT Cells (PMID 38456238)
- [the compound results in increased reactive oxygen species metabolic process] which results in increased abundance of Reactive Oxygen Species, in HaCaT Cells, Intracellular Space (PMID 38456238)
- RELA protein affects the reaction [[the compound affects reactive oxygen species metabolic process] which results in increased abundance of Reactive Oxygen Species], in Cornea, Epithelial Cells, Cell Line (PMID 36786954)
- RELA protein affects the reaction [[the compound affects reactive oxygen species metabolic process] which results in increased abundance of Superoxides], in Cornea, Epithelial Cells, Cell Line, Mitochondria (PMID 36786954)
- Resveratrol inhibits the reaction [[the compound affects reactive oxygen species metabolic process] which results in increased abundance of Reactive Oxygen Species], in Bronchi, Epithelial Cells, Cell Line (PMID 29781141)
- salvianolic acid B inhibits the reaction [[[Air Pollutants results in increased abundance of the compound] which results in increased reactive oxygen species metabolic process] which results in increased abundance of Reactive Oxygen Species], in Bronchi, Epithelial Cells, Cell Line (PMID 35795853)
- ST2825 inhibits the reaction [[[Air Pollutants results in increased abundance of the compound] which results in increased reactive oxygen species metabolic process] which results in increased abundance of Reactive Oxygen Species], in Bronchi, Epithelial Cells, Cell Line (PMID 35795853)
- TXN protein inhibits the reaction [the compound results in increased reactive oxygen species metabolic process], in Cell Line, Tumor (PMID 16298680)
- TXN protein inhibits the reaction [the compound results in increased reactive oxygen species metabolic process], in Lung, Epithelial Cells, Cell Line, Tumor (PMID 16298680)
- [Vehicle Emissions results in increased abundance of the compound] which results in increased reactive oxygen species metabolic process, in A549 Cells (PMID 37832483)
- [Vehicle Emissions results in increased abundance of the compound] which results in increased reactive oxygen species metabolic process, in Bronchi, Epithelial Cells, Cell Line, Transformed (PMID 37832483)
- [[Vehicle Emissions results in increased abundance of the compound] which results in increased reactive oxygen species metabolic process] which results in increased abundance of Reactive Oxygen Species, in A549 Cells, Intracellular Space (PMID 37832483)
- [[Vehicle Emissions results in increased abundance of the compound] which results in increased reactive oxygen species metabolic process] which results in increased abundance of Reactive Oxygen Species, in Bronchi, Epithelial Cells, Cell Line, Transformed, Intracellular Space (PMID 37832483)
- [[Vehicle Emissions results in increased abundance of the compound] which results in increased reactive oxygen species metabolic process] which results in increased abundance of Superoxides, in A549 Cells, Mitochondria (PMID 37832483)
- [[Vehicle Emissions results in increased abundance of the compound] which results in increased reactive oxygen species metabolic process] which results in increased abundance of Superoxides, in Bronchi, Epithelial Cells, Cell Line, Transformed, Mitochondria (PMID 37832483)
- [[Air Pollutants, Occupational results in increased abundance of Dust] which results in increased abundance of the compound] which affects regulation of blood pressure, in Blood Vessels (PMID 28274239)
- [CDH13 intron SNP results in increased susceptibility to [Air Pollutants results in increased abundance of the compound]] which affects regulation of blood pressure, in Cardiovascular System, Blood (PMID 30476760)
- [NR2F2 gene SNP affects the susceptibility to [Air Pollutants results in increased abundance of the compound]] which affects regulation of blood pressure, in Cardiovascular System (PMID 37567956)
- the compound affects regulation of blood pressure, in Cardiovascular System (PMID 19590686, 23782920, 23836630)
- the compound results in decreased regulation of blood pressure, in Cardiovascular System (PMID 30721825)
- [Air Pollutants results in increased abundance of the compound] which affects regulation of DNA methylation, in Blood, Leukocytes (PMID 28843141)
- [Air Pollutants results in increased abundance of the compound] which affects regulation of DNA methylation, in Spermatozoa (PMID 38559770)
- the compound affects regulation of DNA methylation, in Mouth Mucosa, Cells (PMID 22591701)
- the compound affects regulation of DNA methylation, in Blood (PMID 26731791)
- the compound affects regulation of DNA methylation, in Leukocytes (PMID 28185982)
- [Air Pollutants results in increased abundance of the compound] which affects regulation of endothelial cell differentiation, in Blood, Endothelial Cells (PMID 27311922)
- [[Air Pollutants, Occupational results in increased abundance of Vehicle Emissions] which results in increased abundance of the compound] which affects regulation of gene expression, in Blood (PMID 27809917)
- [Air Pollutants results in increased abundance of [the compound co-treated with Ozone]] which affects regulation of gene expression, in Blood Cells (PMID 35091019)
- [Air Pollutants results in increased abundance of the compound] which affects regulation of gene expression, in Placenta (PMID 35248564, 35653832)
- the compound affects regulation of gene expression, in Blood (PMID 22306530, 27740511)
- the compound affects regulation of gene expression, in Fetal Blood (PMID 28583124)
- the compound affects regulation of gene expression by genomic imprinting, in Placenta (PMID 28886413)
- [[Air Pollutants results in increased abundance of the compound] which affects regulation of genetic imprinting] which affects the methylation of H19 gene, in Fetal Blood (PMID 33287817)
- [[Air Pollutants results in increased abundance of the compound] which affects regulation of genetic imprinting] which affects the methylation of IGF2 gene, in Fetal Blood (PMID 33287817)
- [[Air Pollutants results in increased abundance of the compound] which affects regulation of glucose metabolic process] which affects the abundance of Blood Glucose, in Blood (PMID 29269753, 32552747)
- the compound affects regulation of heart contraction, in Heart (PMID 26546332)
- [Air Pollutants results in increased abundance of the compound] which affects regulation of heart rate, in Heart, Autonomic Nervous System (PMID 28129768)
- [IL6 promoter SNP affects the susceptibility to [[Vehicle Emissions results in increased abundance of Air Pollutants] which results in increased abundance of the compound]] which affects regulation of heart rate, in Heart (PMID 25133672)
- Methionine affects the reaction [the compound affects regulation of heart rate], in Heart (PMID 18378616)
- MTHFR affects the reaction [the compound affects regulation of heart rate], in Heart (PMID 18378616)
- the compound affects regulation of heart rate, in Heart (PMID 18378616, 26967543)
- SHMT1 affects the reaction [the compound affects regulation of heart rate], in Heart (PMID 18378616)
- Vitamin B 12 affects the reaction [the compound affects regulation of heart rate], in Heart (PMID 18378616)
- Vitamin B 6 affects the reaction [the compound affects regulation of heart rate], in Heart (PMID 18378616)
- [Air Pollutants results in increased abundance of the compound] which affects regulation of histone H3-K27 acetylation, in Leukocytes (PMID 26276146)
- [Air Pollutants results in increased abundance of the compound] which affects regulation of homocysteine metabolic process, in Fetal Blood (PMID 30477822)
- the compound affects regulation of inflammatory response, in Respiratory System (PMID 18560490)
- the compound affects regulation of inflammatory response, in Leukocytes, Mononuclear (PMID 27838013)
- the compound affects regulation of membrane permeability, in Caco-2 Cells (PMID 21658250)
- [Air Pollutants results in increased abundance of the compound] which affects regulation of miRNA metabolic process, in Blood Buffy Coat (PMID 24257509)
- the compound affects regulation of miRNA metabolic process, in Blood (PMID 29342453)
- [Air Pollutants results in increased abundance of the compound] which affects regulation of miRNA transcription, in Plasma (PMID 37037173)
- [Air Pollutants results in increased abundance of the compound] which affects regulation of mitochondrial DNA metabolic process, in Mitochondria (PMID 37192320)
- [Air Pollutants results in increased abundance of the compound] which affects regulation of mitochondrial membrane potential, in Olfactory Mucosa, Cells, Cultured, Mitochondria (PMID 32487172)
- [Air Pollutants results in increased abundance of the compound] which results in increased regulation of mitochondrial membrane potential, in Bronchi, Epithelial Cells, Cell Line, Mitochondria (PMID 30278417)
- ARG2 protein affects the reaction [the compound affects regulation of mitochondrial membrane potential], in Bronchi, Epithelial Cells, Cell Line (PMID 26989813)
- NFE2L2 protein inhibits the reaction [the compound affects regulation of mitochondrial membrane potential], in Cornea, Epithelial Cells, Cell Line, Mitochondria (PMID 36786954)
- the compound affects regulation of mitochondrial membrane potential, in Monocytes, Cells, Cultured, Mitochondrial Membranes (PMID 23236439)
- the compound affects regulation of mitochondrial membrane potential, in T-Lymphocytes (PMID 25498254)
- the compound affects regulation of mitochondrial membrane potential, in Bronchi, Epithelial Cells, Cell Line (PMID 26989813)
- the compound affects regulation of mitochondrial membrane potential, in Neurons, Cell Line, Tumor, Mitochondria (PMID 34718062)
- the compound affects regulation of mitochondrial membrane potential, in Cornea, Epithelial Cells, Cell Line, Mitochondria (PMID 36786954)
- the compound affects regulation of mitochondrial membrane potential, in A549 Cells, Mitochondria (PMID 37126650)
- the compound affects regulation of mitochondrial membrane potential, in Human Umbilical Vein Endothelial Cells, Cell Line, Transformed, Mitochondria (PMID 20554636)
- RELA protein affects the reaction [the compound affects regulation of mitochondrial membrane potential], in Cornea, Epithelial Cells, Cell Line, Mitochondria (PMID 36786954)
- the compound affects regulation of mRNA metabolic process, in Blood (PMID 29342453)
- [GSTP1 gene SNP affects the susceptibility to [Air Pollutants results in increased abundance of the compound]] which affects regulation of respiratory system process, in Lung (PMID 22228263)
- the compound results in increased regulation of response to endoplasmic reticulum stress, in Neurons, Cell Line, Tumor (PMID 36700298)
- [Air Pollutants results in increased abundance of the compound] which affects regulation of systemic arterial blood pressure, in Blood Vessels (PMID 27015811)
- the compound affects regulation of the force of heart contraction, in Heart (PMID 15238278)
- [Air Pollutants results in increased abundance of the compound] which affects regulation of T-helper 17 cell differentiation, in Th17 Cells (PMID 35287715)
- [Air Pollutants results in increased abundance of the compound] which affects regulation of T-helper 1 cell differentiation, in Th1 Cells (PMID 35287715)
- [Air Pollutants results in increased abundance of the compound] which affects regulation of T-helper 2 cell differentiation, in Th2 Cells (PMID 35287715)
- the compound results in decreased renal system process, in Kidney (PMID 26955062)
- [Vehicle Emissions results in increased abundance of the compound] which results in increased respiratory burst after phagocytosis, in Human Umbilical Vein Endothelial Cells, Cells, Cultured, Mitochondria (PMID 28013216)
- [Air Pollutants results in increased abundance of the compound] which results in decreased respiratory system process, in Lung (PMID 28424066)
- [BICD1 intron SNP results in increased susceptibility to [Air Pollutants results in increased abundance of the compound]] which results in decreased respiratory system process, in Lung (PMID 31846791)
- [CCND1 protein polymorphism affects the susceptibility to the compound] which affects respiratory system process, in Lung (PMID 19750108)
- [CYP1A1 gene SNP affects the susceptibility to [Air Pollutants results in increased abundance of the compound]] which results in decreased respiratory system process, in Lung (PMID 29627601)
- [IL1F10 gene SNP results in increased susceptibility to [Air Pollutants results in increased abundance of the compound]] which results in decreased respiratory system process, in Lung (PMID 31846791)
- [IL1RN gene SNP results in increased susceptibility to [Air Pollutants results in increased abundance of the compound]] which results in decreased respiratory system process, in Lung (PMID 31846791)
- the compound affects respiratory system process, in Lung (PMID 24732441)
- the compound results in decreased respiratory system process, in Lung (PMID 21392385, 30609775, 30836690)
- [TP53 protein polymorphism affects the susceptibility to the compound] which affects respiratory system process, in Lung (PMID 19750108)
- [[Vehicle Emissions results in increased abundance of Air Pollutants] which results in increased abundance of the compound] which results in decreased respiratory system process, in Lung (PMID 28179003)
- the compound affects response to chemical, in Respiratory System (PMID 16330366)
- [Air Pollutants results in increased abundance of the compound] which results in increased response to oxidative stress, in Blood Vessels (PMID 27015811)
- the compound results in increased response to oxidative stress, in Placenta (PMID 27623604)
- the compound affects right ventricular cardiac muscle tissue morphogenesis, in Heart Ventricles (PMID 26859533)
- the compound results in decreased RNA methylation, in A549 Cells (PMID 31146095)
- [the compound results in decreased RNA methylation] which results in decreased abundance of N-methyladenosine, in A549 Cells (PMID 31146095)
- Acetylcysteine inhibits the reaction [the compound results in increased S-adenosylmethionine metabolic process], in Neural Stem Cells, Cell Line, Tumor (PMID 27624276)
- Glutathione inhibits the reaction [the compound results in increased S-adenosylmethionine metabolic process], in Neural Stem Cells, Cell Line, Tumor (PMID 27624276)
- the compound results in increased S-adenosylmethionine metabolic process, in Neural Stem Cells, Cell Line, Tumor (PMID 27624276)
- [the compound results in increased S-adenosylmethionine metabolic process] which results in decreased abundance of S-Adenosylmethionine, in Neural Stem Cells, Cell Line, Tumor (PMID 27624276)
- [[Air Pollutants results in increased abundance of [the compound co-treated with Nitrogen Dioxide]] which affects serine family amino acid metabolic process] which affects the abundance of Choline, in Serum (PMID 35091019)
- [[Air Pollutants results in increased abundance of [the compound co-treated with Nitrogen Dioxide]] which affects serine family amino acid metabolic process] which affects the abundance of Serine, in Serum (PMID 35091019)
- [[Coal results in increased abundance of Air Pollutants] which results in increased abundance of the compound] which affects social behavior (PMID 34257388)
- the compound results in decreased stress fiber assembly, in Bronchi, Epithelial Cells, Cell Line (PMID 29987410)
- the compound results in increased stress fiber assembly, in Lung, Cell Line, Tumor (PMID 28279687)
- Y 27632 inhibits the reaction [the compound results in increased stress fiber assembly], in Lung, Cell Line, Tumor (PMID 28279687)
- [Air Pollutants results in increased abundance of the compound] which results in increased superoxide dismutase activity, in Bronchi, Epithelial Cells, Cell Line (PMID 30278417)
- [Air Pollutants results in increased abundance of the compound] which results in increased superoxide dismutase activity, in Bronchi, Epithelial Cells, Cells, Cultured (PMID 30278417)
- ARG2 protein affects the reaction [the compound results in decreased superoxide dismutase activity], in Bronchi, Epithelial Cells, Cell Line (PMID 26989813)
- the compound results in decreased superoxide dismutase activity, in Bronchi, Epithelial Cells, Cell Line (PMID 26989813)
- the compound results in decreased superoxide dismutase activity, in Myocytes, Cardiac, Cell Line, Transformed (PMID 30986742)
- the compound results in decreased superoxide dismutase activity, in Myocytes, Cardiac, Cell Line (PMID 37278136)
- the compound affects taurine metabolic process, in Plasma (PMID 33993003)
- [Air Pollutants results in increased abundance of the compound] which affects T cell homeostasis, in Th1 Cells, Th2 Cells, Th17 Cells (PMID 33603036)
- the compound affects T cell homeostasis, in Fetal Blood (PMID 20678227)
- [Air Pollutants results in increased abundance of the compound] which results in increased telomerase activity, in Bronchi, Epithelial Cells, Cell Line, Transformed, Mitochondria (PMID 25460656)
- the compound results in decreased telomere maintenance, in Leukocytes (PMID 26672058)
- the compound results in increased telomere maintenance via telomerase, in Leukocytes, Mononuclear, Cells, Cultured (PMID 29860068)
- the compound results in increased T-helper 2 cell chemotaxis, in Blood Cells (PMID 16890758)
- the compound affects thyroid hormone metabolic process, in Thyroid Gland (PMID 27623605)
- the compound affects tight junction organization, in Caco-2 Cells (PMID 21658250)
- [the compound affects tight junction organization] which affects the localization of TJP1 protein, in Caco-2 Cells (PMID 21658250)
- the compound results in decreased tight junction organization, in Bronchi, Epithelial Cells, Cells, Cultured (PMID 34991257)
- [5-nitro-2-(3-phenylpropylamino)benzoic acid co-treated with the compound] results in decreased transepithelial transport, in Lung, Epithelial Cells, Cells, Cultured (PMID 28411035)
- [Amiloride co-treated with the compound] results in decreased transepithelial transport, in Lung, Epithelial Cells, Cells, Cultured (PMID 28411035)
- [Bumetanide co-treated with the compound] results in decreased transepithelial transport, in Lung, Epithelial Cells, Cells, Cultured (PMID 28411035)
- chebulic acid inhibits the reaction [the compound results in increased transepithelial transport], in Alveolar Epithelial Cells, Cell Line, Tumor (PMID 28724416)
- chebulic acid inhibits the reaction [[the compound results in increased transepithelial transport] which results in increased transport of fluorescein isothiocyanate dextran], in Alveolar Epithelial Cells, Cell Line, Tumor (PMID 28724416)
- the compound affects transepithelial transport, in Lung, Epithelial Cells, Cells, Cultured (PMID 28411035)
- the compound inhibits the reaction [5-nitro-2-(3-phenylpropylamino)benzoic acid results in decreased transepithelial transport], in Lung, Epithelial Cells, Cells, Cultured (PMID 28411035)
- the compound promotes the reaction [Amiloride results in decreased transepithelial transport], in Lung, Epithelial Cells, Cells, Cultured (PMID 28411035)
- the compound promotes the reaction [Bumetanide results in decreased transepithelial transport], in Lung, Epithelial Cells, Cells, Cultured (PMID 28411035)
- the compound results in increased transepithelial transport, in Nasal Mucosa, Epithelial Cells, Cells, Cultured (PMID 31743964)
- the compound results in increased transepithelial transport, in Alveolar Epithelial Cells, Cell Line, Tumor (PMID 28724416)
- [the compound results in increased transepithelial transport] which results in increased transport of fluorescein isothiocyanate dextran, in Nasal Mucosa, Epithelial Cells, Cells, Cultured (PMID 31743964)
- [the compound results in increased transepithelial transport] which results in increased transport of fluorescein isothiocyanate dextran, in Alveolar Epithelial Cells, Cell Line, Tumor (PMID 28724416)
- [the compound results in increased transepithelial transport] which results in increased transport of Ions, in Alveolar Epithelial Cells, Cell Line, Tumor (PMID 28724416)
- the compound affects tricarboxylic acid cycle, in Blood (PMID 28821289)
- [[Vehicle Emissions results in increased abundance of the compound] which co-treated with Oleic Acid] results in increased triglyceride biosynthetic process, in Hep G2 Cells (PMID 31340670)
- Acetylcysteine inhibits the reaction [[Peanut Oil results in increased abundance of the compound] which results in decreased tube formation], in Human Umbilical Vein Endothelial Cells (PMID 30878009)
- [Peanut Oil results in increased abundance of the compound] which results in decreased tube formation, in Human Umbilical Vein Endothelial Cells (PMID 30878009, 31026735)
- VEGFA protein inhibits the reaction [[Peanut Oil results in increased abundance of the compound] which results in decreased tube formation], in Human Umbilical Vein Endothelial Cells (PMID 31026735)
- [[Air Pollutants results in increased abundance of [the compound co-treated with Nitrogen Dioxide]] which affects uridine metabolic process] which affects the abundance of Uridine, in Serum (PMID 35091019)
- the compound affects vascular process in circulatory system, in Lung (PMID 25233101)
- [EDN1 protein co-treated with the compound] results in increased vasoconstriction, in Forearm (PMID 19687345)
- the compound inhibits the reaction [cyclo(Trp-Asp-Pro-Val-Leu) results in increased vasodilation], in Forearm (PMID 19687345)
- [Air Pollutants results in increased abundance of the compound] which results in increased viral RNA genome replication, in A549 Cells (PMID 31669364)
- the compound results in decreased wound healing, spreading of cells, in Bronchi, Epithelial Cells, Cell Line (PMID 29987410)
- the compound results in decreased wound healing, spreading of cells, in Thyroid Gland, Cell Line, Tumor (PMID 38098751)
- SERPINB2 protein affects the reaction [the compound results in decreased wound healing, spreading of cells], in Bronchi, Epithelial Cells, Cell Line (PMID 29987410)

Compound: Particulate Matter (MeSH D052638)
